TNPO2 (Homo sapiens): relations recorded in Comparative Toxicogenomics Database
Gene-to-gene relations here were derived automatically, often by joining two papers through a shared chemical. They need not mean that one gene acts on the other.

TNPO2 has its state changed by OGA.
TNPO2 is affected by 17beta-estradiol [PMID 31614463]; 2,2',4,4'-Tetrabromodiphenyl ether [PMID 31675489]; 2,4-dibromophenyl 2,4,6-tribromophenyl ether [PMID 31675489]; 2-palmitoylglycerol [PMID 37199045]; 3,3',5,5'-tetrabromobisphenol A [PMID 31675489]; 4,4'-sulfonyldiphenol [PMID 34186270]; FR900359 [PMID 37730182]; N(alpha)-methyl-L-tryptophan [PMID 31054353]; Selenium [PMID 19244175]; Vitamin E [PMID 19244175]; acrylamide [PMID 32763439]; all-trans-retinoic acid [PMID 18614847, 33167477]; aristolochic acid A [PMID 33212167]; atrazine [PMID 22378314, 25929836]; benzo[a]pyrene [PMID 27901495]; bisphenol A [PMID 25047013, 31675489, 33376534, 37567409]; bisphenol F [PMID 34186270]; calcitriol [PMID 16847355, 18614847]; cobalt dichloride [PMID 19376846]; coumarin [PMID 35688186]; decabromodiphenyl ether [PMID 31675489]; dicrotophos [PMID 28302478]; enzyme inhibitor [PMID 23301498]; lead(0) [PMID 28903495]; paracetamol [PMID 26690555, 33387578].
TNPO2 is affected by sodium arsenite [PMID 30528433]; sunitinib [PMID 31533062]; tert-butyl hydroperoxide [PMID 15336504]; torcetrapib [PMID 23228038]; valproic acid [PMID 29154799].